EDA2R (ectodysplasin A2 receptor)
Signalling relations curated in SPIKE. Organism: Homo sapiens.

- Interacts with: FADD (Y2H) [PMID 15280356, 17145710]; CASP10 (Y2H) [PMID 17145710]; TRAF3 (Y2H) [PMID 15280356, 17145710]; TRAF6 (Y2H) [PMID 15280356, 17145710]; CASP8 (Y2H) [PMID 17145710]